Relations of Homo sapiens ACAA2 in HumanCyc, through Pathway Commons
The pairs below are inferred automatically from reactions and complexes. Any citations are for those, not for the pair itself.

ACAA2 catalyses a step that follows the step catalysed by AANAT [PMID 10722724, 13084583, 18371312]; ABHD5 [PMID 18371312]; ACAT1 [PMID 676035, 3597357, 3709573, 4062874, 4721607, 7649996 and 17 more]; ACAT2 [PMID 15733928, 18371312]; ACOT1 [PMID 16940157, 18371312]; ACOT12 [PMID 18371312]; ACOT2 [PMID 3597357, 4062874, 7649996, 7775433, 7923814, 9153233 and 22 more]; ACOT4 [PMID 16940157, 18371312]; ACOT7 [PMID 3597357, 4062874, 7649996, 7775433, 7923814, 9153233 and 22 more]; ACOT8 [PMID 7567999, 18371312]; ACOT9 [PMID 18371312]; AGPAT1 [PMID 838734, 18371312]; AGPAT2 [PMID 18371312]; AGPAT3 [PMID 18371312]; AGPAT4 [PMID 18371312]; AGPAT5 [PMID 18371312]; ALAS1 [PMID 2095458, 2263504, 7649996, 7775433, 7923814, 9469587 and 11 more]; ALAS2 [PMID 2095458, 2263504, 7649996, 7775433, 7923814, 9469587 and 11 more]; AWAT1 [PMID 18371312]; AWAT2 [PMID 18371312]; BAAT [PMID 18371312]; CERS1 [PMID 9872981, 18371312]; CERS2 [PMID 18165233, 18371312, 20110363]; CERS3 [PMID 18371312, 22038835]; CERS4 [PMID 12912983, 18371312].
ACAA2 catalyses a step that follows the step catalysed by CERS5 [PMID 16100120, 18371312]; CERS6 [PMID 15823095, 18371312, 25295788]; CHAT [PMID 18371312]; CLYBL [PMID 18371312, 24334609]; COASY [PMID 11923312, 12654921, 18371312, 20195903, 20490924]; CPT1A [PMID 18371312, 29425493]; CPT1B [PMID 9344464, 18371312]; CPT1C [PMID 18371312]; CPT2 [PMID 1528846, 7649996, 7775433, 7923814, 9469587, 9568246 and 10 more]; CRAT [PMID 3597357, 3759988, 4062874, 7649996, 7775433, 7923814 and 16 more]; CROT [PMID 10486279, 18371312]; DGAT1 [PMID 18371312]; DGAT2 [PMID 18371312]; DLAT [PMID 2198287, 3174635, 4721607, 8241273, 9045657, 16049940 and 1 more]; ELOVL1 [PMID 8584017, 10970790, 18371312, 23689133]; ELOVL2 [PMID 12371743, 18371312]; ELOVL4 [PMID 18329855, 18371312]; ELOVL5 [PMID 10970790, 18371312]; ELOVL6 [PMID 11567032, 18371312]; ELOVL7 [PMID 18371312, 21959040]; FAR1 [PMID 15220348, 18371312]; FAR2 [PMID 18371312]; FASN [PMID 7567999, 18371312]; GCAT [PMID 2263504, 3536927, 4721607, 7649996, 7775433, 7923814 and 14 more]; GLYAT [PMID 657530, 3707752, 7649996, 7775433, 7923814, 9469587 and 14 more].
ACAA2 catalyses a step that follows the step catalysed by GLYATL1 [PMID 18371312]; GLYATL2 [PMID 18371312]; GNPAT [PMID 9536089, 18371312]; GNPNAT1 [PMID 18371312]; GPAM [PMID 18371312]; GPAT2 [PMID 18371312]; GPAT3 [PMID 18371312]; GPAT4 [PMID 18371312]; HGSNAT [PMID 18371312]; HIBCH [PMID 13457352, 18371312]; HMGCR [PMID 2991281, 8584017, 10698924, 18371312]; HMGCS1 [PMID 7913309, 18371312]; HMGCS2 [PMID 7649996, 7775433, 7893153, 7923814, 9469587, 9568246 and 10 more]; KAT2A [PMID 18371312, 29211711]; LCLAT1 [PMID 18371312]; LPCAT1 [PMID 18371312]; LPCAT2 [PMID 18371312]; LPCAT3 [PMID 18371312]; LPCAT4 [PMID 18371312]; LRAT [PMID 18371312]; MBOAT1 [PMID 18371312]; MBOAT2 [PMID 18371312]; MBOAT7 [PMID 18371312]; MOGAT1 [PMID 18371312]; MOGAT2 [PMID 18371312].
ACAA2 catalyses a step that follows the step catalysed by MOGAT3 [PMID 18371312]; NAA20 [PMID 18371312, 18570629]; NAA25 [PMID 18371312, 18570629]; NAGS [PMID 7126172, 7649996, 7775433, 7923814, 8898873, 9469587 and 13 more]; NAT1 [PMID 18371312]; NAT2 [PMID 18371312]; NAT8 [PMID 18371312]; NMT1 [PMID 18371312]; NMT2 [PMID 18371312]; OXCT1 [PMID 18371312]; OXCT2 [PMID 18371312]; SAT1 [PMID 7873553, 18371312]; SAT2 [PMID 18371312]; SOAT1 [PMID 8407899, 8584017, 9020103, 9857049, 15850387, 18371312]; SOAT2 [PMID 9756920, 18371312]; SPTLC1 [PMID 9363775, 18371312]; SPTLC2 [PMID 9363775, 18371312]; SPTLC3 [PMID 9363775, 18371312]; SPTSSA [PMID 9363775, 18371312].
ACAA2 catalyses a step that precedes the step catalysed by AANAT [PMID 10722724, 13084583, 18371312]; ACACA [PMID 18371312, 20952656]; ACACB [PMID 7649996, 7775433, 7923814, 9469587, 9568246, 9819701 and 11 more]; ACAT1 [PMID 676035, 3709573, 4721607, 7649996, 7775433, 7923814 and 14 more]; ACAT2 [PMID 15733928, 18371312]; ACOT12 [PMID 18371312]; ACOT7 [PMID 7649996, 7775433, 7923814, 9153233, 9469587, 9568246 and 17 more]; ACOT8 [PMID 7567999, 18371312]; ACOT9 [PMID 18371312]; CHAT [PMID 18371312]; CLYBL [PMID 18371312, 24334609]; CRAT [PMID 3759988, 7649996, 7775433, 7923814, 9469587, 9568246 and 12 more]; DLAT [PMID 2198287, 3174635, 4721607, 8241273, 9045657, 16049940 and 1 more]; GCAT [PMID 3536927, 4721607, 7649996, 7775433, 7923814, 8241273 and 13 more]; GNPNAT1 [PMID 18371312]; HGSNAT [PMID 18371312]; HMGCS1 [PMID 7913309, 18371312]; HMGCS2 [PMID 7649996, 7775433, 7893153, 7923814, 9469587, 9568246 and 10 more]; LPCAT1 [PMID 18371312]; LPCAT2 [PMID 18371312]; LRAT [PMID 18371312]; NAA20 [PMID 18371312, 18570629]; NAA25 [PMID 18371312, 18570629]; NAGS [PMID 7126172, 7649996, 7775433, 7923814, 8898873, 9469587 and 13 more]; NAT1 [PMID 18371312].
ACAA2 catalyses a step that precedes the step catalysed by NAT2 [PMID 18371312]; NAT8 [PMID 18371312]; SAT1 [PMID 7873553, 18371312]; SAT2 [PMID 18371312]; SLC33A1 [PMID 6361812, 8132483, 14598172, 18371312, 20195903, 20490924].